Association of the inflammasome cascade with AD immunopathology
Inflammasome pathways in atopic dermatitis: insights into inflammatory mechanisms and therapeutic targets☆. Yasmim Álefe Leuzzi Ramos, et al. An Bras Dermatol. 2025;100(4). PMC12226124, F4

Association of the inflammasome cascade with AD immunopathology. Components of the inflammasome signaling pathway are increased in the skin of AD patients. In the skin of patients, inflammasome receptors can be activated by exposure to ultraviolet radiation, by contact with S. aureus antigens, and by possible DNA molecules released by cell damage. These receptors promote the oligomerization of ASC and caspase-1, leading to the maturation of IL-1β and IL-18, which are also elevated in AD patients. In addition, activation of the inflammasome leads to an increase in GSDM-D and promotion of pyroptosis. The release of pro-inflammatory and cell death cytokines contributes to tissue damage and local and systemic inflammation during the disease. UVB, ultraviolet radiation; S. aureus, Staphylococcus aureus; dsDNA, double stranded DNA. Figure generated with BioRender

Possible Homo sapiens genes, matched automatically to the figure's text: AIM2, NLRP3, NLRP1, IL18, GSDMD
